Pathway figure: Interleukin-10 signalling pathway
Paper: Why interleukin-10 supplementation does not work in Crohn’s disease patients. Gareth J Marlow, et al. World J Gastroenterol. 2013 Jul 7;19(25):3931-3941. PMC3703179, Figure 1

Caption: Interleukin-10 signalling pathway. Interleukin-10 (IL-10) binds to the tetrameric receptor IL-10 receptor (IL-10R) complex, this activates Janus kinase 1 (JAK1) and tyrosine kinase 2 (Tyk2), which self-phosphorylate resulting in the binding and phosphorylation of signal transducer and activator of transcription 3 (STAT3). STAT3 dimerises and translocates to the nucleus, inducing target genes. TNF-α: Tumor necrosis factor-α.
